Organism: Acinetobacter baumannii (strain ATCC 17978 / DSM 105126 / CIP 53.77 / LMG 1025 / NCDC KC755 / 5377)

Member: 2-dehydro-3-deoxyphosphooctonate aldolase, gene kdsA (A1S_1899), UniProt A3M5Y2, EC 2.5.1.55
  D-arabinose 5-phosphate + phosphoenolpyruvate + H2O = 3-deoxy-alpha-D-manno-2-octulosonate-8-phosphate + phosphate [RHEA:14053]
  Location: Cytoplasm
  Evidence for the pathway: by sequence model
Member: 3-deoxy-manno-octulosonate cytidylyltransferase, gene kdsB (A1S_1557), UniProt A3M4Z0, EC 2.7.7.38
  3-deoxy-alpha-D-manno-oct-2-ulosonate + CTP = CMP-3-deoxy-beta-D-manno-octulosonate + diphosphate [RHEA:23448]
  Location: Cytoplasm
  Function: Activates KDO (a required 8-carbon sugar) for incorporation into bacterial lipopolysaccharide in Gram-negative bacteria.
  Evidence for the pathway: by sequence model

Pathway: lipopolysaccharide biosynthesis (bacterial outer membrane biogenesis) in Acinetobacter baumannii (strain ATCC 17978 / DSM 105126 / CIP 53.77 / LMG 1025 / NCDC KC755 / 5377).
